Ortholog: Hermansky-Pudlak syndrome 6 protein
KEGG ortholog K20192
Symbol: HPS6

Diseases
* Hermansky-Pudlak syndrome (H00166)

Functional classification
* KEGG Orthology (KO) > Brite Hierarchies > Protein families: genetic information processing > Membrane trafficking
* Membrane trafficking > Endosome - Lysosome transport > Others > BLOC-2 complex

Genes in model organisms
* Homo sapiens (human): HPS6
* Mus musculus (house mouse): Hps6
* Rattus norvegicus (rat): Hps6
* Danio rerio (zebrafish): hps6

Cross-references
* GO: 0031084

References
* Di Pietro SM et al. Characterization of BLOC-2, a complex containing the Hermansky-Pudlak syndrome proteins HPS3, HPS5 and HPS6. Traffic 5:276-83 (2004) doi:10.1111/j.1600-0854.2004.0171.x
* Schreyer-Shafir N et al. A new genetic isolate with a unique phenotype of syndromic oculocutaneous albinism: clinical, molecular, and cellular characteristics. Hum Mutat 27:1158 (2006) doi:10.1002/humu.9463
